glyoxal + GDP = N(2)-(1-hydroxy-2-oxoethyl)-GDP
Rhea reaction RHEA:57228

Left side:
- glyoxal: CHEBI:34779; formula C2H2O2, charge 0; SMILES O=CC=O
- GDP [GDP(3−)]: CHEBI:58189; formula C10H12N5O11P2, charge -3; SMILES Nc1nc2c(ncn2[C@@H]2O[C@H](COP(=O)([O-])OP(=O)([O-])[O-])[C@@H](O)[C@H]2O)c(=O)[nH]1
Right side:
- N(2)-(1-hydroxy-2-oxoethyl)-GDP [N2-(1-hydroxy-2-oxoethyl)-GDP]: CHEBI:141574; formula C12H14N5O13P2, charge -3; SMILES O=CC(O)Nc1nc2c(ncn2[C@@H]2O[C@H](COP(=O)([O-])OP(=O)([O-])[O-])[C@@H](O)[C@H]2O)c(=O)[nH]1
Reaction SMILES (left to right): [H]C(=O)C([H])=O.NC1=NC2=C(N=CN2[C@@H]2O[C@H](COP(=O)([O-])OP(=O)([O-])[O-])[C@@H](O)[C@H]2O)C(=O)N1>>[H]C(=O)C(O)N/C1=N/C2=C(N=CN2[C@@H]2O[C@H](COP(=O)([O-])OP(=O)([O-])[O-])[C@@H](O)[C@H]2O)C(=O)N1
Status: approved, chemically balanced.
Comment: This reaction can occur spontaneously.

Literature: PMID:23334546, PMID:28596309, PMID:18533367
